Reaction: Phosphatidylinositol 4,5-bisphosphate (homo sapiens, C16:0, C18:1) (MNXM146602) + ATP (MNXM3) = Pail345p hs 16 0 18 1 (MNXM147546) + ADP (MNXM40333)
Not balanced or not checked.

The same reaction in each source database:
- BiGG: ADP C10H12N5O10P2 + H+ + Pail345p hs 16 0 18 1[c] = ATP C10H12N5O13P3 + Phosphatidylinositol 4,5-bisphosphate (homo sapiens, C16:0, C18:1)

Names: PI4P5K 16 0 18 1

Source identifiers: BiGG PI4P5K_16_0_18_1
MetaNetX MNXR102769
